Pathway figure: Genome-wide portrait of pervasive drug contaminants
Paper: A genome-wide portrait of pervasive drug contaminants. Joseph Uche Ogbede, et al. Sci Rep. 2021;11:12487. PMC8203678, F5
Candidate Homo sapiens genes, from OCR of the figure and alias matching: ARG2, CPA2, CPA1, ARG1

Caption: Relationship between nitrosamine/DMF degradation and arginine metabolism as observed in our experiments. Genes labelled in black correspond to deletion strains that displayed growth defects in our experiments, while those in blue did not show fitness defects. The dashed arrow with question marks (in yellow) means the reaction is hypothetical, i.e. depicting NH4 from nitrosamine degradation entering the arginine biosynthetic pathway. In the diagram, only metabolic intermediates of nitrosamine/DMF that we screened are shown.
